Candidate Homo sapiens genes, from OCR of the figure and alias matching: ACSL4, LPCAT3, ALOX15
Candidate Mus musculus genes, from OCR of the figure and alias matching: oh, Acsl4, Lpcat3, Alox15

Caption: In normal physiological conditions little TBI and NTBI is filtered by the glomerular assembly and is reabsorbed and cycled by the proximal tubular cells (PTEC). However, in LN, glomerular injury increases the amount of TBI and NTBI which are reabsorbed by the PTEC via TfR1, DMT1, ZIP8/14 and MCEC. While TfR1 and DMT1 are regulated by the IRP-IRE system, ZIP8/14 and MCEC are not and continue to absorb the leaking TBI and NTBI and iron overload the PTEC. This can lead to build up of excess labile iron (Fe2+). Iron catalyzes ROS formation via the Fenton reaction and can render the PTECs susceptible to ROS mediated injury, mitochondrial damage, and induction of ROS dependent inflammatory pathways such as NFκB, JNK, MAPK and accelerate the progression to renal failure. In parallel intracellular Fe2+ promotes lipid peroxidation and ferroptosis. ACSL4 in conjunction with LPCAT3 converts PUFA like AA into their AA-CoA intermediates. These intermediates are esterified into PE. Finally, ALOX15 catalyzes the oxidation of these esterified-PE and excessive AA-CoA to PE-OOH, thus promoting ferroptosis. Intracellular Fe2+ increases the catalytic activity of ALOX15 to accentuate lipid peroxidation and ferroptosis. Additionally, Fe2+ promotes the non-enzymatic arm of ferroptosis by catalyzing generation of ROS, which target unsaturated phospholipids and convert them to toxic phospholipids hydroperoxides.Abbreviation: TBI; transferrin bound iron, NTBI; non transferrin bound iron, TfR1; transferrin receptor 1, MCEC; megalin cubulin endocytic complex, FtH: heavy chain ferritin, ROS; reactive oxygen species, IRP-IRE; iron regulatory protein-iron response element, ACSL4; long-chain acyl-coenzyme A (CoA) synthase 4, LPCAT3; lysophosphatidylcholine acyltransferase 3, PUFA; poly unsaturated fatty acid, AA; Arachidonic acid, PE; phosphatidylethanolamine, ALOX15; acid-15-lipoxygenase
Paper: Iron Metabolism and Ferroptosis: Druggable Targets to Delay the Progression of Lupus Nephritis. Leena Al-Hraki, et al. Am J Physiol Renal Physiol. 2026 Jan 01;330(1). PMC12795308, F3
Pathway figure: In normal physiological conditions little TBI and NTBI is filtered by the glomerular assembly and is reabsorbed and cycled by the proximal tubular cells (PTEC)
